Thyroglobulin L-thyroxine (cpd16532) in ModelSEED biochemistry

formula C16H10I4N2O4R2, charge 0, mass 294.0; SMILES *NC(=O)[C@H](Cc1cc(I)c(Oc2cc(I)c(O)c(I)c2)c(I)c1)NC(*)=O

Synonyms: Thyroglobulin 3,5,3'5'-tetraiodo-L-thyronine; [Thyroglobulin]-3,5,3'5'-tetraiodo-L-thyronine; [Thyroglobulin]-L-thyroxine; [thyroglobulin]-L-thyroxine

KEGG C16729

Formed in:
- H2O2 + 2 Thyroglobulin 3,5-diiodotyrosine <=> 2 H2O + Thyroglobulin L-thyroxine + Thyroglobulin aminoacrylate (rxn12166, EC 1.11.1.8)
Consumed in:
- Thyroglobulin L-thyroxine <=> T4 (rxn12168)